Automatic matches of the figure's words to Homo sapiens gene names (unchecked): MT-CYB, MT-ND2, MT-ND3, MT-ND4, MT-ND4L, MT-ND6, NDUFS3, NDUFS2, NDUFA11, NDUFA10, NDUFA12, NDUFA13, NDUFA7, NDUFAB1, NDUFC2, NDUFB10, NDUFB4, NDUFB7, NDUFB2, SDHA, SDHB, SDHC, SDHD, COX10, COX7B, MT-CO2, MT-CO3, COX17, COX15, IRS1, WAS

Caption: Abnormalities in IRS1 interaction in the KEGG Oxidative Phosphorylation metabolic pathway. The figure for the KEGG Oxidative Phosphorylation metabolic pathway was downloaded from http://www.kegg.jp and modified to add color-coding to IRS1 partners according to their differences in IRS1 interaction among LCs, OCs, and T2D patients. If a protein has altered interactions with IRS1 in more than one comparison, it may be highlighted in more than one color. In total, 18 IRS1 interaction partners, all of which were novel, were assigned to the KEGG Oxidative Phosphorylation metabolic pathway: 14 in Complex I (shown in the NADH dehydrogenase block), 3 in Complex III (shown in the cytochrome c reductase block), and 1 in Complex IV (shown in the cytochrome c oxidase block). Among them, nine partners showed no differences in IRS1 interaction among LCs, OCs, and T2D patients (highlighted in green); one was insulin-stimulated in OCs, but not in LCs (NDUFA2, highlighted in light blue); two were insulin-stimulated in the muscle of T2D patients, but not in that of LCs or OCs (NDUFS8 and NDUFV1, highlighted in red); four had increased association with IRS1 in 2-h insulin-stimulated T2D patient muscle vs. 2-h insulin-stimulated LC muscle (NDUFA2, NDUFV1, QCR7, and QCR8, highlighted in orange); four had increased interaction with IRS1 in 2-h insulin-stimulated OC muscle vs. 2-h insulin-stimulated LC muscle (NDUFA10, NDUFB7, NDUFS6, and COX6C, highlighted in brown); and four exhibited altered interaction with IRS1 in 2-h insulin-stimulated T2D muscle vs. 2-h insulin-stimulated OC muscle (NDUFB7, NDUFS6, NDUFV1, and COX6C, highlighted in light green).
Paper: Increased Interaction With Insulin Receptor Substrate 1, a Novel Abnormality in Insulin Resistance and Type 2 Diabetes. Michael Caruso, et al. Diabetes. 2014 Jun;63(6):1933-1947. PMC4030113, Figure 3
Pathway figure: Abnormalities in IRS1 interaction in the KEGG Oxidative Phosphorylation metabolic pathway
